Reaction catalysed:
- Preference for hydrophobic residue at P1 and P1'. Action on the B chain of insulin is generally similar to that of pepsin A, but it also cleaves 6-Leu-|-Cys(SO3H)-7, 21-Glu-|-Arg-22 and 3-Asn-|-Gln-4, although not 4-Gln-|-His-5

This is EC 3.4.23.28, acrocylindropepsin.
Other names: Acrocylindrium proteinase
Class: Hydrolases (EC 3.-.-.-) > Acting on peptide bonds (peptidases) (EC 3.4.-.-) > Aspartic endopeptidases (EC 3.4.23.-)
Comments:
- From the imperfect fungus Acrocylindrium sp.
- Has a very low pH optimum on casein of 2.0.
- Formerly EC 3.4.4.17, EC 3.4.23.6 and EC 3.4.99.1.
